MNXR99683: IV3-a-Neu5Ac,III4-a-Fuc-Lc4Cer exchange

Reaction: Fuc-3'-isoLM1 (MNXM13395) [side 1] = Fuc-3'-isoLM1 (MNXM13395) [side 2]
Mass and charge balanced. Transport between compartments.

The same reaction in each source database:
- BiGG EX_fucacngalacglcgalgluside_cho_e (IV3-a-Neu5Ac,III4-a-Fuc-Lc4Cer exchange): IV3-a-Neu5Ac,III4-a-Fuc-Lc4Cer [model boundary] = IV3-a-Neu5Ac,III4-a-Fuc-Lc4Cer [extracellular]
- BiGG FUCACNGALACGLCGALGLUSIDEte_cho (Blood group intracellular transport): IV3-a-Neu5Ac,III4-a-Fuc-Lc4Cer [cytosol] = IV3-a-Neu5Ac,III4-a-Fuc-Lc4Cer [extracellular]
- BiGG FUCACNGALACGLCGALGLUSIDEtg_cho (Blood group intracellular transport): IV3-a-Neu5Ac,III4-a-Fuc-Lc4Cer [cytosol] = IV3-a-Neu5Ac,III4-a-Fuc-Lc4Cer [Golgi]
